MNXR105171: UDP-N-2,N-3-di-(3-hydroxyacyl)glucosediamine pyrophosphatase

Reaction: UMP + 2,3-Bis(3-hydroxytetradecanoyl)-beta-D-glucosediamine 1-phosphate = UDP-2,3-bis(3-hydroxytetradecanoyl)glucosediamine + H2O
Not balanced or not checked.

The same reaction in each source database:
- BiGG USHDN (UDP-N-2,N-3-di-(3-hydroxyacyl)glucosediamine pyrophosphatase): 2 H+ + UMP C9H11N2O9P + 2,3-Bis(3-hydroxytetradecanoyl)-beta-D-glucosediamine 1-phosphate = H2O H2O + UDP-2,3-bis(3-hydroxytetradecanoyl)glucosediamine
